YNCE0022C (SGD:S000006619)
Organism: Saccharomyces cerevisiae S288C
Type: Gene Ontology causal activity model

Annotated activities:
- YNCE0022C acts in mitochondrial translation [mutant phenotype: PMID 17560369]
- YNCE0022C acts in translational elongation [curator inference: PMID 9023104]
- YNCE0022C has triplet codon-amino acid adaptor activity [match to sequence model: PMID 9023104]
Other statements:
- YNCE0022C (located in cytosol) [direct assay: PMID 8915539]
- YNCE0022C (located in mitochondrion) [direct assay: PMID 8915539]